ELI_12480 regulon
Sphingomonas wittichii RW1, RegPrecise 3

Biological process: Multidrug resistance; Multidrug efflux
Regulator family: GntR/Others
Regulator locus tag: Swit_0076
Regulog: ELI_12480 - Sphingomonadales
Regulator type: Transcription factor
Size: 5 genes in 3 operons
Method: comparative genomics reconstruction; positions are relative to the first gene's start codon

Regulated operons:
- ELI_11155-ELI_11160. Site: CGCCGTATCGCTTGAATAATGCACCC at -72 (score 3.3). Genes: ELI_11155 (Swit_0261): Uncharacterized protein involved in tellurite resistance; ELI_11160 (Swit_0260): hypothetical protein.
- rndA-rndB. Site: AGGTGACGTATTGAGATAATACAGCT at -70 (score 4.2). Genes: rndA (Swit_4745): RND family efflux transporter MFP subunit; rndB (Swit_4744): RND multidrug efflux transporter transmembrane subunit.
- ELI_12480. Site: TGCTGTGTTAGCACAGTGTGACGCCA at -25 (score 4.8). Genes: ELI_12480 (Swit_0076): Transcriptional regulator, GntR family.
